Organism: Prochlorococcus marinus (strain MIT 9301)

Sub-pathway: glycine from L-serine
Step 1 of 1: Serine hydroxymethyltransferase, gene glyA (P9301_02811), UniProt A3PAX9, EC 2.1.2.1
  (6R)-5,10-methylene-5,6,7,8-tetrahydrofolate + glycine + H2O = (6S)-5,6,7,8-tetrahydrofolate + L-serine [RHEA:15481]
  Cofactors: pyridoxal 5'-phosphate
  Location: Cytoplasm
  Evidence for the pathway: by sequence model

Pathway: glycine biosynthesis (amino-acid biosynthesis) in Prochlorococcus marinus (strain MIT 9301).
